E3 ubiquitin ligase: rag1
Species: Oncorhynchus mykiss (Rainbow trout) (Salmo gairdneri)
Database: UbiBrowser, known E3 ligase substrates
Description: E3 family: Other

Substrates (1):
- -: PMID 22199232
